MNXR144320: keratan-sulfate endo-1,4-beta-galactosidase

Reaction: Gal-beta1->4GlcNAc-beta1->3Gal + 4-nitrophenyl beta-D-glucoside = Gal-beta1->4GlcNAc-beta1->3Gal-beta1->4Glc-beta-pNP + H2O
Not balanced or not checked.
Compounds:
- Gal-beta1->4GlcNAc-beta1->3Gal (MNXM164780; sabiorkM:25323)
- 4-nitrophenyl beta-D-glucoside (MNXM731468; chebi:90259), C12H15NO8, charge 0, SMILES O=[N+]([O-])C1=CC=C(O[C@@H]2O[C@H](CO)[C@@H](O)[C@H](O)[C@H]2O)C=C1
- Gal-beta1->4GlcNAc-beta1->3Gal-beta1->4Glc-beta-pNP (MNXM167772; sabiorkM:25363)
- H2O (WATER; mnx:WATER), H2O, charge 0, SMILES [H]O[H]
EC numbers: 3.2.1.103 (keratan-sulfate endo-1,4-beta-galactosidase)

The same reaction in each source database:
- SABIO-RK 10448: H2O + Gal-beta1->4GlcNAc-beta1->3Gal-beta1->4Glc-beta-pNP = p-Nitrophenyl-beta-D-glucoside + Gal-beta1->4GlcNAc-beta1->3Gal
